Rbbp4: innate immunity interactions
Curated in InnateDB. Organism: Mus musculus.

Complex of 20 interactors (physical association). pull down, B cell, B-lymphoma cell line, PMID 21186367